Regulon: sucA regulon
Species: Cupriavidus taiwanensis
Database: RegPrecise 3
Biological process: Tricarboxylic acid cycle
Regulator family: RF01070
Regulog: sucA - Ralstonia
Regulator type: RNA regulatory element
Size: 3 genes in 1 operons
Method: comparative genomics reconstruction; positions are relative to the first gene's start codon

Regulated operons:
- sucA-sucB-lpdA. Element: TTTGCGATCCGCTAA... at -88 (score 79.3). Genes: sucA (RALTA_A1870): 2-oxoglutarate dehydrogenase E1 component (EC 1.2.4.2); sucB (RALTA_A1869): Dihydrolipoamide succinyltransferase component (E2) of 2-oxoglutarate dehydrogenase complex (EC 2.3.1.61); lpdA (RALTA_A1868): Dihydrolipoamide dehydrogenase of 2-oxoglutarate dehydrogenase (EC 1.8.1.4).
